TMUB2 (Homo sapiens): relations recorded in Comparative Toxicogenomics Database

TMUB2 is affected by 17beta-estradiol [PMID 31614463]; 2-methylcholine [PMID 21179406]; N(alpha)-methyl-L-tryptophan [PMID 31054353]; aflatoxin B1 [PMID 27153756]; amiodarone [PMID 19774075]; caffeine [PMID 35688186]; cobalt dichloride [PMID 19376846]; isobutanol [PMID 29432896]; methyl methanesulfonate [PMID 23649840]; ozone [PMID 35430440]; testosterone [PMID 33359661].